Target: KIF2B
Organism: Homo sapiens
Identifier: Q8N4N8
Protein name: Kinesin-like protein KIF2B

Regulation collected from pathway and interaction resources:
1. PLK1 (Serine/threonine-protein kinase PLK1) activates KIF2B [PhosphoSite, REACH, RLIMS-P, SIGNOR, Sparser, iPTMnet; PMID 22535524, 25504441, 32017920]
2. KNSTRN (Small kinetochore-associated protein) inhibits KIF2B [SIGNOR; PMID 22535524]
3. Phosphorylation at Thr125 by PLK1 [PhosphoSite, REACH, RLIMS-P, SIGNOR, Sparser; PMID 22535524, 25504441, 32017920]
4. Phosphorylation at Ser200 by PLK1 [PhosphoSite, REACH; PMID 32017920]
5. Phosphorylation at Ser201 by PLK1 [PhosphoSite]
6. Phosphorylation at Ser204 by PLK1 [PhosphoSite, REACH, RLIMS-P, SIGNOR, Sparser; PMID 22535524, 25504441]
7. Binding partners, no direction known: STAU1 [HPRD, SPIKE; PMID 15303970, 17145710]

Intercellular roles and location: intracellular